MNXR152145: Thiamin monophosphate exchange

Reaction: thiamine phosphate [side 1] = thiamine phosphate [side 2]
Mass and charge balanced. Transport between compartments.

The same reaction in each source database:
- BiGG EX_thmmp_e (Thiamin monophosphate exchange): Thiamin monophosphate [model boundary] = Thiamin monophosphate [extracellular]
- BiGG THMMPtrbc (Thiamine monophosphate transport (passive - red blood cell)): Thiamin monophosphate [cytosol] = Thiamin monophosphate [extracellular]
- ModelSEED rxn31927 (TR_met1142_c_g): Thiamine phosphate [inside] = Thiamine phosphate [outside]
- VMH THMMPtex: Thiamin monophosphate [extracellular] => Thiamin monophosphate [periplasm]
- VMH THMMPtrbc: Thiamin monophosphate [extracellular] => Thiamin monophosphate [cytosol]
